# Alendronic acid and colecalciferol
KEGG drug D10841
Also called: Adrovance (TN); Fosamax (TN)

## Properties
- Component: (Alendronate sodium | Alendronic acid), Cholecalciferol

## Efficacy
- Osteoporosis agent

## Diseases
- Osteoporosis

## Class
- Musculo-skeletal system agent
- DG03232  Osteoporosis agent

## Classification
- Anatomical Therapeutic Chemical (ATC) classification > M MUSCULO-SKELETAL SYSTEM > M05 DRUGS FOR TREATMENT OF BONE DISEASES > M05B DRUGS AFFECTING BONE STRUCTURE AND MINERALIZATION > M05BB Bisphosphonates, combinations > M05BB03 Alendronic acid and colecalciferol
- USP drug classification > Metabolic Bone Disease Agents > Bisphosphonates > Alendronate Sodium/ Cholecalciferol
- Drug groups > Musculo-skeletal system agent > DG03232  Osteoporosis agent
- Drug classes > Musculo-skeletal system agent > DG03232  Osteoporosis agent
- New drug approvals in Europe [br08329.html] > European public assessment reports (EPAR) authorised medicine

## Comment
- Osteoporosis, postmenopausal
- ATC code: M05BB03
- Product: D10841<US>

## Cross-references
- PubChem: 319902641
